MNXR97495: 1 2 dihydroxy 3 keto 5 methylthiopentene dioxygenase 3 methylthiopropionate

Reaction: 1,2-dihydroxy-5-(methylsulfanyl)pent-1-en-3-one (MNXM1369793) + O2 (MNXM735438) = formate (MNXM39) + CO (MNXM726637) + S-Methyl propanethioate (MNXM727956)
Not balanced or not checked.
Compounds:
- 1,2-dihydroxy-5-(methylsulfanyl)pent-1-en-3-one (MNXM1369793; chebi:49252), C6H10O3S, charge 0, SMILES CSCCC(=O)/C(O)=C/O
- O2 (MNXM735438; chebi:15379), O2, charge 0, SMILES O=O
- formate (MNXM39; chebi:15740), CHO2, charge -1, SMILES [H]C(=O)[O-]
- CO (MNXM726637; chebi:17245), CO, charge 0, SMILES [C-]#[O+]
- S-Methyl propanethioate (MNXM727956; chebi:179441), C4H8OS, charge 0, SMILES CCC(=O)SC

The same reaction in each source database:
- BiGG DKMD3M (1 2 dihydroxy 3 keto 5 methylthiopentene dioxygenase 3 methylthiopropionate): Formate + Carbon monoxide + 3 Methylthiopropionate C4H7O2S = O2 O2 + 1 2 dihydroxy 3 keto 5 methylthiopentene C6H8O3S
